One subsystem of OptFlux repository model iCyc792, a genome-scale metabolic model of an organism that the file does not name: 4 reactions and 9 genes.
The model file names no subsystems; reactions are grouped by the subsystem or pathway that their identifiers have in BiGG, VMH, KEGG or MetaCyc, so a group may be only a fragment of its pathway.

1. D-Fructose-1,6-bisphosphate 1-phosphohydrolase, EC 3.1.3.11
   H2O + D-fructose-1,6-bisphosphate => H+ + Phosphate + D-fructose-6-phosphate  (cytosol)
   Genes: PCC7424_1496 or PCC7424_5180

2. D-Fructose-1,6-bisphosphate D-glyceraldehyde-3-phosphate-lyase, EC 4.1.2.13
   D-fructose-1,6-bisphosphate <=> Glycerone-phosphate + Glyceraldehyde3-phosphate  (cytosol)
   Genes: PCC7424_0166 or PCC7424_4002

3. Coenzyme B:coenzyme M:methanophenazine oxidoreductase, EC 1.8.98.1
   CoM-S-S-CoB + Dihydromethanophenazine => CoM + HTP + Methanophenazine  (cytosol)
   Genes: (PCC7424_1698 or PCC7424_1701) and (PCC7424_1700 or PCC7424_1697)

4. (R)-2-phospho-3-sulfolactate phosphohydrolase, EC 3.1.3.71
   H2O + (2R)-Phosphosulfolactate => H+ + Phosphate + (2R)-3-Sulfolactate  (cytosol)
   Genes: PCC7424_0040

Genes: PCC7424_1496, PCC7424_5180, PCC7424_0166, PCC7424_4002, PCC7424_1698, PCC7424_1701, PCC7424_1700, PCC7424_1697, PCC7424_0040

Subsystem: Methane metabolism